Relations of Homo sapiens UNC5C in Comparative Toxicogenomics Database, through Pathway Commons
Pathway Commons computed the links between genes from records about chemicals. Many just mean that two genes share a chemical or a treatment in the cited papers.

UNC5C has its expression controlled by NOG [PMID 27188386].
UNC5C is affected by 4,4'-sulfonyldiphenol [PMID 31601247]; Copper [PMID 20971185]; S-(1,2-dichlorovinyl)-L-cysteine [PMID 35811015]; aflatoxin B1 [PMID 27153756, 30157460]; aristolochic acid A [PMID 33212167]; benzo[a]pyrene [PMID 27901495, 30157460]; bis(2-ethylhexyl) phthalate [PMID 31163220]; bisphenol A [PMID 31601247, 33476716, 35479511]; carbamazepine [PMID 25979313]; diazinon [PMID 22964155]; dioxygen [PMID 26516004]; dorsomorphin [PMID 27188386]; doxorubicin [PMID 29803840]; fulvestrant [PMID 31601247]; kojic acid [PMID 16595896]; lipopolysaccharide [PMID 35811015]; nickel atom [PMID 25583101]; panobinostat [PMID 26272509, 26733615, 27188386]; pesticide [PMID 28396702]; phenylmercury acetate [PMID 27188386]; sodium arsenite [PMID 28589171]; trichostatin A [PMID 24935251, 26272509, 27188386]; valproic acid [PMID 23179753, 24383497, 26272509, 27188386, 29154799]; vorinostat [PMID 27188386].